Caption: Schematic representation of the zonulin mechanism of action. A. Resting state: During the resting state TJ proteins are angeged in both homophilic and heterophilic protein-protein interactions that keep TJ in a competent state (TJ) closed as reflected by the complexity of TJ meshwork shown in the freeze fracture electron microscopy photograph. B. Following zonulin pathway activation: Zonulin transactivates EGFR through PAR2 (1). The protein then activates phospholipase C (2) that hydrolyzes phosphatidyl inositol (PPI) (3) to release inositol 1,4,5-tris hosphate (IP-3) and diacylglycerol (DAG) (4). PKCα is then activated (5), either directly (via DAG) (4) or through the release of intracellular Ca2+ (via IP-3) (4a). Membrane-associated, activated PKCα (6) catalyzes the phosphorylation of target protein(s), including ZO1 and myosin 1C, as well as polymerization of soluble G-actin in F-actin (7). The combination of tight junction protein phosphorylation and actin polymerization causes the rearrangement of the filaments of actin and the subsequent displacement of proteins (including ZO-1) from the junctional complex (8). As a result, intestinal TJ become looser (see freeze fracture electron microscopy). Once the zonulin signaling is over, the TJ resume their baseline steady state.
Paper: Intestinal Permeability and its Regulation by Zonulin: Diagnostic and Therapeutic Implications. Alessio Fasano. Clin Gastroenterol Hepatol. ;10(10):1096-1100. PMC3458511, Figure 1
Pathway figure: The zonulin mechanism of action
